# 6'-Sulfo-sialyl Lewis x
KEGG glycan G12309
Also called: (Gal)1 (GlcNAc)1 (LFuc)1 (Neu5Ac)1 (S)1

Properties
- Mass: 900.8
- Composition: (Gal)1 (GlcNAc)1 (LFuc)1 (Neu5Ac)1 (S)1

Classification
- Blood groups and carbohydrate antigens [br08110.html] > Lewis blood group
- Glycan epitopes [br08111.html]
